Checkpoint clamp complex
Organism: Caenorhabditis elegans
Complex Portal accession: CPX-1615
Also called: Rad9-Hus1-Rad1 complex; 9-1-1 complex; Rad9-Hus1-Rad1 (9-1-1) clamp complex; Hus-1/Mrt-2/Hpr-9 complex

Enables the DNA repair pathways to restore the integrity of the DNA prior to DNA synthesis or separation of the replicated chromosomes. In response to genotoxic damage, the complex is loaded around DNA.

Gene Ontology: checkpoint clamp complex (GO:0030896); DNA damage checkpoint (GO:0000077); 3'-5' exonuclease activity (GO:0008408); nucleus (GO:0005634); damaged DNA binding (GO:0003684)

Components:
mrt-2 (Cell cycle checkpoint protein RAD1 homolog mrt-2, UniProt G5EC44)
hus-1 (UniProt G5EFI9)
hpr-9 (Cell cycle checkpoint protein hpr-9, UniProt Q95Q27)

EC: 3.1.11.2
Evidence: biological system reconstruction evidence based on inference from background scientific knowledge used in manual assertion (ECO:0005547)
References: PMID 12445383